Pathway: IMP biosynthesis via de novo pathway
Organism: Brucella melitensis biotype 1 (strain ATCC 23456 / CCUG 17765 / NCTC 10094 / 16M)

Class: Purine metabolism

Sub-pathway: 5-amino-1-(5-phospho-D-ribosyl)imidazole from N(2)-formyl-N(1)-(5-phospho-D-ribosyl)glycinamide
Step 1 of 2: Phosphoribosylformylglycinamidine synthase subunit PurL, gene purL (BMEI1127), UniProt Q8YGN1, EC 6.3.5.3
  N(2)-formyl-N(1)-(5-phospho-beta-D-ribosyl)glycinamide + L-glutamine + ATP + H2O = 2-formamido-N(1)-(5-O-phospho-beta-D-ribosyl)acetamidine + L-glutamate + ADP + phosphate + H(+) [RHEA:17129]
  Location: Cytoplasm
  Evidence for the pathway: by sequence model
Step 1 of 2: Phosphoribosylformylglycinamidine synthase subunit PurQ, gene purQ (BMEI1124), UniProt Q8YGN4, EC 6.3.5.3, 3.5.1.2
  N(2)-formyl-N(1)-(5-phospho-beta-D-ribosyl)glycinamide + L-glutamine + ATP + H2O = 2-formamido-N(1)-(5-O-phospho-beta-D-ribosyl)acetamidine + L-glutamate + ADP + phosphate + H(+) [RHEA:17129]
  L-glutamine + H2O = L-glutamate + NH4(+) [RHEA:15889]
  Location: Cytoplasm
  Evidence for the pathway: by sequence model
Step 2 of 2: Phosphoribosylformylglycinamidine cyclo-ligase, gene purM (BMEI1240), UniProt Q8YGB9, EC 6.3.3.1
  2-formamido-N(1)-(5-O-phospho-beta-D-ribosyl)acetamidine + ATP = 5-amino-1-(5-phospho-beta-D-ribosyl)imidazole + ADP + phosphate + H(+) [RHEA:23032]
  Location: Cytoplasm
  Evidence for the pathway: by sequence model

Sub-pathway: 5-amino-1-(5-phospho-D-ribosyl)imidazole-4-carboxylate from 5-amino-1-(5-phospho-D-ribosyl)imidazole (N5-CAIR route)
Step 1 of 2: N5-carboxyaminoimidazole ribonucleotide synthase, gene purK (BMEI0295), UniProt P52559, EC 6.3.4.18
  5-amino-1-(5-phospho-beta-D-ribosyl)imidazole + hydrogencarbonate + ATP = 5-carboxyamino-1-(5-phospho-D-ribosyl)imidazole + ADP + phosphate + 2 H(+) [RHEA:19317]
  Function: Catalyzes the ATP-dependent conversion of 5-aminoimidazole ribonucleotide (AIR) and HCO(3)(-) to N5-carboxyaminoimidazole ribonucleotide (N5-CAIR).
  Evidence for the pathway: by sequence model
Step 2 of 2: N5-carboxyaminoimidazole ribonucleotide mutase, gene purE (BMEI0296), UniProt P52558, EC 5.4.99.18
  5-carboxyamino-1-(5-phospho-D-ribosyl)imidazole + H(+) = 5-amino-1-(5-phospho-D-ribosyl)imidazole-4-carboxylate [RHEA:13193]
  Function: Catalyzes the conversion of N5-carboxyaminoimidazole ribonucleotide (N5-CAIR) to 4-carboxy-5-aminoimidazole ribonucleotide (CAIR).
  Evidence for the pathway: by sequence model

Sub-pathway: 5-amino-1-(5-phospho-D-ribosyl)imidazole-4-carboxamide from 5-amino-1-(5-phospho-D-ribosyl)imidazole-4-carboxylate
Step 1 of 2: Phosphoribosylaminoimidazole-succinocarboxamide synthase, gene purC (BMEI1122), UniProt Q8YGN6, EC 6.3.2.6
  5-amino-1-(5-phospho-D-ribosyl)imidazole-4-carboxylate + L-aspartate + ATP = (2S)-2-[5-amino-1-(5-phospho-beta-D-ribosyl)imidazole-4-carboxamido]succinate + ADP + phosphate + 2 H(+) [RHEA:22628]
  Evidence for the pathway: by sequence model

Sub-pathway: 5-formamido-1-(5-phospho-D-ribosyl)imidazole-4-carboxamide from 5-amino-1-(5-phospho-D-ribosyl)imidazole-4-carboxamide (10-formyl THF route)
Step 1 of 1: Bifunctional purine biosynthesis protein PurH, gene purH (BMEI0233), UniProt P67539, EC 2.1.2.3, 3.5.4.10
  (6R)-10-formyltetrahydrofolate + 5-amino-1-(5-phospho-beta-D-ribosyl)imidazole-4-carboxamide = 5-formamido-1-(5-phospho-D-ribosyl)imidazole-4-carboxamide + (6S)-5,6,7,8-tetrahydrofolate [RHEA:22192]
  IMP + H2O = 5-formamido-1-(5-phospho-D-ribosyl)imidazole-4-carboxamide [RHEA:18445]
  Evidence for the pathway: by sequence model

Sub-pathway: IMP from 5-formamido-1-(5-phospho-D-ribosyl)imidazole-4-carboxamide
Step 1 of 1: Bifunctional purine biosynthesis protein PurH, gene purH (BMEI0233), UniProt P67539, EC 2.1.2.3, 3.5.4.10
  (6R)-10-formyltetrahydrofolate + 5-amino-1-(5-phospho-beta-D-ribosyl)imidazole-4-carboxamide = 5-formamido-1-(5-phospho-D-ribosyl)imidazole-4-carboxamide + (6S)-5,6,7,8-tetrahydrofolate [RHEA:22192]
  IMP + H2O = 5-formamido-1-(5-phospho-D-ribosyl)imidazole-4-carboxamide [RHEA:18445]
  Evidence for the pathway: by sequence model

Sub-pathway: N(1)-(5-phospho-D-ribosyl)glycinamide from 5-phospho-alpha-D-ribose 1-diphosphate
Step 2 of 2: Phosphoribosylamine--glycine ligase, gene purD (BMEI1519), UniProt Q8YFK1, EC 6.3.4.13
  5-phospho-beta-D-ribosylamine + glycine + ATP = N(1)-(5-phospho-beta-D-ribosyl)glycinamide + ADP + phosphate + H(+) [RHEA:17453]
  Cofactors: Mg(2+), Mn(2+)
  Evidence for the pathway: by sequence model
